Inflammatory Mediators in Colorectal Cancer Hepatic Metastasis
The Role of Inflammatory Mediators in Colorectal Cancer Hepatic Metastasis. Lavanya Goodla, et al. Cells. 2022 Aug;11(15):2313. PMC9367504, F7

Schematic illustration of signaling pathways of CXCL1 in CRC. CXCL1 activates FAK-PI3K-Akt signaling, which in turn activates the IKKα/β complex and triggers p65 nuclear translocation via the activation of IκBα for tumor cell proliferation; CXCL1 also triggers the activation of MyD88-RAS-RAF signaling, which in turn aids in the activation of the MEK-ERK-ELK signaling pathway.

Possible Homo sapiens genes, matched automatically to the figure's text: CXCR2, CXCL1, MYD88
Possible Mus musculus genes, matched automatically to the figure's text: Cxcr2, Cxcl1, Myd88, ras
